Caption: The attenuation of insulin signaling pathway in insulin resistance condition. Numerous protein kinases, i.e., IKK-β, JNK, PKC ζ/λ, PKC-θ, contribute to the phosphorylation of IRS that in turn attenuate insulin signaling. This state is presented in insulin resistance. —attenuation.
Paper: Analysis of Association between Vitamin D Deficiency and Insulin Resistance. Izabela Szymczak-Pajor, et al. Nutrients. 2019 Apr;11(4):794. PMC6520736, F3
Pathway figure: Attenuation of insulin signaling pathway in insulin resistance condition
